A human disease entry

## Genes
* CLCN5 (chloride voltage-gated channel 5)

The disease described above: X-linked recessive hypophosphatemic rickets
KEGG disease H02142
Category: Inherited metabolic disorder

X-linked recessive hypophosphatemic rickets (XLRH) is a form of X-linked hypercalciuric nephrolithiasis. Patients present with rickets or osteomalacia, hypophosphatemia, and a reduced renal threshold for phosphate reabsorption. But a number of features were atypical of X-linked dominant hypophosphatemic rickets. For example, they have hypercalciuria, and high levels of 1,25- dihydroxyvitamin D. Mutations in the CLCN5 gene have been reported to be associated with XLRH.

## Parent group
* Hypophosphatemic rickets
* X-linked hypercalciuric nephrolithiasis

## Classification
* Human diseases in ICD-11 classification > 05 Endocrine, nutritional or metabolic diseases > Metabolic disorders > Disorders of metabolite absorption or transport > 5C63  Disorders of vitamin or non-protein cofactor absorption or transport

## Cross-references
* ICD-11: 5C63.22
* MeSH: D053098
* OMIM: 300554

## References
* Oudet C et al. A second family with XLRH displays the mutation S244L in the CLCN5 gene. Hum Genet 99:781-4 (1997) PMID:9187673
* Scheinman SJ. X-linked hypercalciuric nephrolithiasis: clinical syndromes and chloride channel mutations. Kidney Int 53:3-17 (1998) PMID:9452994
